Metabolic Profiling of Sugars and Organic Acids, and Expression Analyses of Metabolism-Associated Genes in Two Yellow-Peel Pitaya Species
Metabolic Profiling of Sugars and Organic Acids, and Expression Analyses of Metabolism-Associated Genes in Two Yellow-Peel Pitaya Species. Fangfang Xie, et al. Plants (Basel). 2022 Mar;11(5):694. PMC8912497, F6

The transcript abundance of candidate genes involved in the proposed L-galactose pathway of ascorbate biosynthesis and regeneration during fruit maturation of ‘WCHL’ and ‘YCHL’ pitayas. Gene abbreviations are shown in . The correlation analyses of ascorbic acid contents and gene expressions are labeled as * (p < 0.05, two-tailed) or ** (p < 0.01, two-tailed), red indicates positive relationship while blue is negative.
